casq1a (ZFIN:ZDB-GENE-040801-139)
Organism: Danio rerio
Type: Gene Ontology causal activity model

Annotated activities:
- casq1a has calcium ion binding [PMID 26585961]
Other statements:
- casq1a (located in Z disc) [PMID 26585961]